# FIG4, FIG4 phosphoinositide 5-phosphatase (Homo sapiens)

Lipid-related gene in the LIPID MAPS Proteome Database (LMP012350). Gene ID 9896. UniProt Q92562.

Synonyms: YVS; BTOP; SAC3; ALS11; CMT4J; KIAA0274; dJ249I4.1;
Map Location: 6q21
EC Number: 3.1.3.-
Summary: The protein encoded by this gene belongs to the SAC domain-containing protein gene family. The SAC domain, approximately 400 amino acids in length and consisting of seven conserved motifs, has been shown to possess phosphoinositide phosphatase activity. The yeast homolog, Sac1p, is involved in the regulation of various phosphoinositides, and affects diverse cellular functions such as actin cytoskeleton organization, Golgi function, and maintenance of vacuole morphology. Membrane-bound phosphoinositides function as signaling molecules and play a key role in vesicle trafficking in eukaryotic cells. Mutations in this gene have been associated with Charcot-Marie-Tooth disease, type 4J. [provided by RefSeq, Jul 2008]
Disease: Amyotrophic lateral sclerosis 11 (ALS11) [MIM:612577]: A neurodegenerative disorder affecting upper motor neurons in the brain and lower motor neurons in the brain stem and spinal cord, resulting in fatal paralysis. Sensory abnormalities are absent. The pathologic hallmarks of the disease include pallor of the corticospinal tract due to loss of motor neurons, presence of ubiquitin-positive inclusions within surviving motor neurons, and deposition of pathologic aggregates. The etiology of amyotrophic lateral sclerosis is likely to be multifactorial, involving both genetic and environmental factors. The disease is inherited in 5- 10% of the cases Note=The disease is caused by mutations affecting the gene represented in this entry.
Disease: Charcot-Marie-Tooth disease 4J (CMT4J) [MIM:611228]: A recessive demyelinating form of Charcot-Marie-Tooth disease, a disorder of the peripheral nervous system, characterized by progressive weakness and atrophy, initially of the peroneal muscles and later of the distal muscles of the arms. Charcot- Marie-Tooth disease is classified in two main groups on the basis of electrophysiologic properties and histopathology: primary peripheral demyelinating neuropathies (designated CMT1 when they are dominantly inherited) and primary peripheral axonal neuropathies (CMT2). Demyelinating neuropathies are characterized by severely reduced nerve conduction velocities (less than 38 m/sec), segmental demyelination and remyelination with onion bulb formations on nerve biopsy, slowly progressive distal muscle atrophy and weakness, absent deep tendon reflexes, and hollow feet. By convention autosomal recessive forms of demyelinating Charcot-Marie-Tooth disease are designated CMT4 Note=The disease is caused by mutations affecting the gene represented in this entry.
Disease: Yunis-Varon syndrome (YVS) [MIM:216340]: A severe autosomal recessive disorder characterized by skeletal defects, including cleidocranial dysplasia and digital anomalies, and severe neurologic involvement with neuronal loss. Enlarged cytoplasmic vacuoles are found in neurons, muscle, and cartilage. The disorder is usually lethal in infancy Note=The disease is caused by mutations affecting the gene represented in this entry.
Function: The PI(3,5)P2 regulatory complex regulates both the synthesis and turnover of phosphatidylinositol 3,5-bisphosphate (PtdIns(3,5)P2). In vitro, hydrolyzes all three D5-phosphorylated polyphosphoinositide substrates in the order PtdIns(4,5)P2 > PtdIns(3,5)P2 > PtdIns(3,4,5)P3. Plays a role in the biogenesis of endosome carrier vesicles (ECV) / multivesicular bodies (MVB) transport intermediates from early endosomes
Similarity: Contains 1 SAC domain. {ECO:0000255 PROSITE- ProRule:PRU00183}.
Subcellular Location: Endosome membrane Note=Localization requires VAC14 and PIKFYVE.
Subunit: Component of the PI(3,5)P2 regulatory complex/PAS complex, at least composed of PIKFYVE, FIG4 and VAC14. VAC14 nucleates the assembly of the complex and serves as a scaffold
BioCyc pathways: 3-phosphoinositide biosynthesis; superpathway of inositol phosphate compounds
Reactome pathways: Metabolism; Metabolism of lipids and lipoproteins; Phospholipid metabolism; PI Metabolism; Synthesis of PIPs at the early endosome membrane; Synthesis of PIPs at the Golgi membrane; Synthesis of PIPs at the late endosome membrane
GO function: phosphatidylinositol-3,5-bisphosphate 5-phosphatase activity (TAS); phosphatidylinositol-3-phosphatase activity (IEA); phosphatidylinositol-4-phosphate phosphatase activity (IEA)
GO process: cell death (IEA); locomotory behavior (IEA); myelin assembly (IEA); negative regulation of myelination (IEA); neuron development (IEA); phosphatidylinositol-3-phosphate biosynthetic process (TAS); phosphatidylinositol biosynthetic process (TAS); phospholipid metabolic process (TAS); pigmentation (IEA); positive regulation of neuron projection development (IEA); small molecule metabolic process (TAS); vacuole organization (IEA)
GO component: early endosome membrane (TAS); endosome membrane (IDA); Golgi membrane (TAS); late endosome membrane (TAS)
Domains: SAC domain